DVL3 (dishevelled, dsh homolog 3 (Drosophila))
Signalling relations curated in SPIKE. Organism: Homo sapiens.

- Member of: DVL (family)
- Upstream: PRICKLE1 inhibits (-) DVL3 [Chan 2006, PMID 17030191]
- Upstream: CK2 activates (+) DVL3 by phosphorylation [Song 2000, PMID 10806215]
- Upstream: MARK2 activates (+) DVL3 by phosphorylation [Sun 2001, PMID 11433294] [Witte 2010, PMID 20215527]
- Upstream: NKD1 inhibits (-) DVL3 by physical interaction [Guo 2009, PMID 19956716]
- Interacts with: LY6H (IP) [PMID 16169070]; PRPF3 (IP) [PMID 16189514]; ZNF512B (Y2H) [PMID 15231748]; DAB2 (IP) [PMID 12805222, 16713569]; SNX22 (IP) [PMID 16189514]; FRAT1 [PMID 10428961]; VANGL2 (IP) [PMID 15456783]; DPPA2 (IP) [PMID 16189514]; ZBTB48 (IP) [PMID 16189514]; DIDO1 (IP) [PMID 16189514]; LNX1 (IP) [PMID 16189514, 16713569]; CCNK (IP) [PMID 16189514, 16713569]; NKD1 [PMID 11274398]; CSNK1E [PMID 10535959]; KLHL12 (IP) [PMID 16189514, 16713569]; ZNF408 (IP) [PMID 16189514]; KAT7 (IP) [PMID 16189514]; PITX1 (IP) [PMID 16189514]; CSNK1D (IP) [PMID 16189514]; PPP2CA [PMID 10644691]; VANGL1 (IP) [PMID 15456783]; WT1 (Y2H) [PMID 19447967]; BAHD1 (IP) [PMID 16189514]